shikonin
Homo sapiens, Comparative Toxicogenomics Database, MeSH C016101

Shikonin results in decreased expression of protein:
- CDH2, GPX4, MMP2, MMP3, MMP7, MMP9, SLC7A11, SNAI1, SNAI2 (PMID 37268198)
- CCND1, HIF1A (PMID 28684144)
- BCL2 (PMID 25591861)
- ITGB1 (PMID 23562787)

Shikonin results in decreased expression of mRNA:
- ACTA2, COL1A1, COL3A1 (PMID 25591861)
- AREG, NKD2 (PMID 37268198)
- ITGB1 (PMID 23562787)

Shikonin results in decreased activity of protein:
- CYP1A2, CYP2B6, CYP2C9, CYP2D6, CYP2E1, CYP3A4 (PMID 28941798)

Shikonin results in increased expression of protein:
- ATF3, CDH1, TIMP2 (PMID 37268198)
- CDKN1A, TP53 (PMID 28684144)

Shikonin results in decreased phosphorylation of protein:
- MAPK1, MAPK3 (PMID 23562787)
- AKT1 (PMID 24463199)

Shikonin results in increased cleavage of protein:
- CASP3 (PMID 25591861)
- PARP1 (PMID 24463199)

Shikonin results in increased phosphorylation of protein:
- MAPK1, MAPK3 (PMID 25591861)

Shikonin results in increased expression of mRNA:
- ATF3 (PMID 37268198)

Shikonin results in increased activity of protein:
- HSF1 (PMID 34170685)

Interactions in context:
- shikonin inhibits the reaction [pirfenidone results in increased expression of ACTA2 protein] (PMID 39855310)
- shikonin inhibits the reaction [Silicon Dioxide results in increased expression of ACTA2 protein] (PMID 39855310)
- shikonin inhibits the reaction [Silicon Dioxide results in increased phosphorylation of AKT1 protein] (PMID 39855310)
- shikonin promotes the reaction [Oxygen deficiency results in increased phosphorylation of AKT1 protein] (PMID 28684144)
- shikonin inhibits the reaction [Silicon Dioxide results in increased phosphorylation of AKT2 protein] (PMID 39855310)
- shikonin inhibits the reaction [Silicon Dioxide results in increased phosphorylation of AKT3 protein] (PMID 39855310)
- ATF3 protein promotes the reaction [shikonin results in decreased expression of GPX4 protein] (PMID 37268198)
- ATF3 protein promotes the reaction [shikonin results in decreased expression of SLC7A11 protein] (PMID 37268198)
- MYC protein inhibits the reaction [shikonin results in increased expression of ATF3 mRNA] (PMID 37268198)
- MYC protein inhibits the reaction [shikonin results in increased expression of ATF3 protein] (PMID 37268198)
- shikonin promotes the reaction [HDAC1 protein binds to ATF3 promoter] (PMID 37268198)
- [shikonin results in increased acetylation of HDAC1 protein] which results in increased expression of ATF3 protein (PMID 37268198)
- shikonin inhibits the reaction [pirfenidone results in increased expression of BCL2 protein] (PMID 39855310)
- shikonin inhibits the reaction [Silicon Dioxide results in increased expression of BCL2 protein] (PMID 39855310)
- shikonin inhibits the reaction [Silicon Dioxide results in increased expression of COL1A1 protein] (PMID 39855310)
- shikonin affects the reaction [Oxygen deficiency affects the phosphorylation of EIF4EBP1 protein] (PMID 28684144)
- shikonin inhibits the reaction [pirfenidone results in increased expression of FN1 protein] (PMID 39855310)
- shikonin inhibits the reaction [Silicon Dioxide results in increased expression of FN1 protein] (PMID 39855310)
- shikonin inhibits the reaction [Oxygen deficiency results in increased expression of HIF1A protein] (PMID 28684144)
- Acetylcysteine inhibits the reaction [shikonin results in decreased phosphorylation of MAPK1 protein] (PMID 24463199)
- Acetylcysteine inhibits the reaction [shikonin results in decreased phosphorylation of MAPK3 protein] (PMID 24463199)
- shikonin inhibits the reaction [Oxygen deficiency results in increased phosphorylation of MTOR protein] (PMID 28684144)
- Acetylcysteine inhibits the reaction [shikonin results in increased cleavage of PARP1 protein] (PMID 24463199)
- shikonin promotes the reaction [Oxygen deficiency results in decreased phosphorylation of RPS6KB1 protein] (PMID 28684144)
- shikonin inhibits the reaction [UGT1A1 protein results in increased glucuronidation of Estradiol] (PMID 31128210)
- shikonin inhibits the reaction [UGT1A3 protein results in increased glucuronidation of Chenodeoxycholic Acid] (PMID 31128210)
- shikonin inhibits the reaction [UGT1A9 protein results in increased glucuronidation of Propofol] (PMID 31128210)
- shikonin inhibits the reaction [UGT2B7 protein results in increased glucuronidation of Zidovudine] (PMID 31128210)
- Acetylcysteine inhibits the reaction [shikonin inhibits the reaction [Tunicamycin results in increased splicing of XBP1 mRNA]] (PMID 35840659)
- shikonin inhibits the reaction [Tunicamycin results in increased splicing of XBP1 mRNA] (PMID 35840659)

Effects on cell and tissue processes:
- Acetylcysteine inhibits the reaction [shikonin results in increased apoptotic process], in Stomach, Cell Line, Tumor (PMID 24463199)
- shikonin results in increased apoptotic process, in Stomach, Cell Line, Tumor (PMID 24463199)
- shikonin results in increased apoptotic process, in Fibroblasts, Cells, Cultured (PMID 25591861)
- shikonin results in decreased blood vessel development, in HCT116 Cells (PMID 28684144)
- necrostatin-1 affects the reaction [shikonin results in decreased cell population proliferation], in Stomach, Cell Line, Tumor (PMID 24463199)
- shikonin results in decreased cell population proliferation, in Stomach, Cell Line, Tumor (PMID 24463199)
- shikonin results in decreased cell population proliferation, in Fibroblasts, Cells, Cultured (PMID 25591861)
- shikonin results in decreased cell population proliferation, in HCT116 Cells (PMID 28684144)
- ATF3 protein promotes the reaction [shikonin results in decreased cell redox homeostasis], in Lung, Cell Line, Tumor (PMID 37268198)
- shikonin results in decreased cell redox homeostasis, in Lung, Cell Line, Tumor (PMID 37268198)
- shikonin results in decreased cellular metabolic process, in HL-60 Cells (PMID 35447139)
- shikonin inhibits the reaction [LINC-ROR mRNA promotes the reaction [4-hydroxyestrone results in increased cellular response to DNA damage stimulus]], in Breast, Epithelial Cells, Cell Line (PMID 25231996)
- shikonin inhibits the reaction [LINC-ROR mRNA promotes the reaction [4-hydroxyestrone results in increased DNA modification]], in Breast, Epithelial Cells, Cell Line (PMID 25231996)
- shikonin results in increased negative regulation of cell migration, in Lung, Cell Line, Tumor (PMID 37268198)
- shikonin results in increased negative regulation of cell population proliferation, in Lung, Cell Line, Tumor (PMID 37268198)
- shikonin results in increased negative regulation of epithelial to mesenchymal transition, in Lung, Cell Line, Tumor (PMID 37268198)
- Acetylcysteine inhibits the reaction [shikonin affects negative regulation of mitotic cell cycle], in Stomach, Cell Line, Tumor (PMID 24463199)
- shikonin affects negative regulation of mitotic cell cycle, in Stomach, Cell Line, Tumor (PMID 24463199)
- shikonin results in increased negative regulation of mitotic cell cycle, in HCT116 Cells (PMID 28684144)
- shikonin results in increased positive regulation of apoptotic process, in Lung, Cell Line, Tumor (PMID 37268198)
- ATF3 protein promotes the reaction [shikonin results in increased positive regulation of ferroptosis], in Lung, Cell Line, Tumor (PMID 37268198)
- shikonin results in increased positive regulation of ferroptosis, in Lung, Cell Line, Tumor (PMID 37268198)
- shikonin inhibits the reaction [Silicon Dioxide results in increased positive regulation of fibroblast proliferation], in Embryo, Mammalian, Lung, Fibroblasts, Cell Line (PMID 39855310)
- ATF3 protein promotes the reaction [shikonin results in increased positive regulation of reactive oxygen species biosynthetic process], in Lung, Cell Line, Tumor (PMID 37268198)
- shikonin results in increased positive regulation of reactive oxygen species biosynthetic process, in Lung, Cell Line, Tumor (PMID 37268198)
- shikonin inhibits the reaction [Oxygen deficiency results in increased reactive oxygen species biosynthetic process], in HCT116 Cells (PMID 28684144)
- shikonin inhibits the reaction [Oxygen deficiency results in increased reactive oxygen species biosynthetic process], in Colon, Cell Line, Tumor (PMID 28684144)
- shikonin results in increased reactive oxygen species metabolic process, in Stomach, Cell Line, Tumor (PMID 24463199)
- Acetylcysteine inhibits the reaction [shikonin affects regulation of mitochondrial membrane potential], in Stomach, Cell Line, Tumor (PMID 24463199)
- necrostatin-1 affects the reaction [shikonin affects regulation of mitochondrial membrane potential], in Stomach, Cell Line, Tumor (PMID 24463199)
- shikonin affects regulation of mitochondrial membrane potential, in Stomach, Cell Line, Tumor (PMID 24463199)
